MNXR185516: reaction in the MetaNetX namespace

Reaction: typhasterol + Reduced flavin + O2 = 7-oxatyphasterol + Flavin + H2O
Not balanced or not checked.
Compounds:
- typhasterol (MNXM479117; chebi:27173), C28H48O4, charge 0, SMILES CC(C)[C@H](C)[C@@H](O)[C@H](O)[C@@H](C)[C@H]1CC[C@H]2[C@@H]3CC(=O)[C@H]4C[C@H](O)CC[C@]4(C)[C@H]3CC[C@]12C
- Reduced flavin (MNXM728242; seedM:cpd21035), C12H11N4O2*, charge 0, SMILES [*]N1C2=CC(C)=C(C)C=C2NC2C(=O)NC(=O)N=C21
- O2 (MNXM735438; chebi:15379), O2, charge 0, SMILES O=O
- 7-oxatyphasterol (MNXM726214; metacycM:CPD-12497), C28H48O5, charge 0, SMILES CC(C)[C@H](C)[C@@H](O)[C@H](O)[C@@H](C)C1CCC2C3COC(=O)[C@H]4C[C@H](O)CC[C@]4(C)C3CC[C@@]21C
- Flavin (MNXM729101; seedM:cpd11630), C12H9N4O2*, charge 0, SMILES [*]N1C2=CC(C)=C(C)C=C2N=C2C(=O)NC(=O)N=C21
- H2O (WATER; mnx:WATER), H2O, charge 0, SMILES [H]O[H]

The same reaction in each source database:
- ModelSEED rxn44068: O2 + Typhasterol + Reduced flavin = H2O + H+ + Flavin + 7-Oxatyphasterol
